EC 2.1.1.221: tRNA (guanine9-N1)-methyltransferase (BRENDA) (part 1 of 2)
Reaction: S-adenosyl-L-methionine + guanine9 in tRNA = S-adenosyl-L-homocysteine + N1-methylguanine9 in tRNA
Class: Transferases > Transferring one-carbon groups > Methyltransferases
Synonyms: m1G9 methyltransferase, TK0422p, Trm10, Trm10p (ambiguous), TRMT10A, tRNA (guanine-N(1)-)-methyltransferase, tRNA m1G9 methyltransferase, tRNA m1G9 MTase, tRNA(m1G9/m1A9)-methyltransferase, tRNA(m1G9/m1A9)MTase

Protein:
- TK0422 (Q5JD38); Thermococcus kodakarensis, Thermococcus kodakarensis ATCC BAA-918, Thermococcus kodakarensis JCM 12380 [Kempenaers 2010, Oerum 2017, Krishnamohan 2019]
- trm10 (O14214); Schizosaccharomyces pombe, Schizosaccharomyces pombe 972, Schizosaccharomyces pombe ATCC 24843 [Shao 2014, Oerum 2017]
- TRM10 (Q12400); Saccharomyces cerevisiae, Saccharomyces cerevisiae ATCC 204508 [Jackman 2003, Kempenaers 2010, Shao 2014, Swinehart 2013, Oerum 2017, Krishnamohan 2017]
- TRMT10A (Q8TBZ6); Homo sapiens [Swinehart 2013, Krishnamohan 2017, Howell 2019]
- TRMT10A (Q8TBZ6) (gene TRMT10A or RG9MTD2); Homo sapiens [Igoillo-Esteve 2013]
- TRMT10C (Q7L0Y3), TRMT10A (Q8TBZ6); Homo sapiens [Oerum 2017]

Reaction and mechanism:
- S-adenosyl-L-methionine + guanine9 in tRNA = S-adenosyl-L-homocysteine + N1-methylguanine9 in tRNA (catalytic mechanism and recognition of tRNA substrate, overview. The N-terminal extension of Trm10 is necessary for substrate tRNA recognition); Saccharomyces cerevisiae, Schizosaccharomyces pombe [Shao 2014]

Natural substrates and products:
- substrate specificity analysis in vivo, overview; Homo sapiens [Swinehart 2013]
- there are 19 unique tRNA species that contain a G at position 9 in yeast, and whose fully modified sequence is known, only 9 of these tRNA species are modified with m1G9 in wild-type cells. The in vitro methylation activity of yeast Trm10 is not sufficient to explain the observed pattern of modification in vivo, as additional tRNA species are substrates for Trm10 m1G9 methyltransferase activity, substrate specificity analysis in vivo, overview; Saccharomyces cerevisiae [Swinehart 2013]
- S-adenosyl-L-methionine + guanine9 in tRNA -> S-adenosyl-L-homocysteine + N1-methylguanine9 in tRNA; Saccharomyces cerevisiae, Homo sapiens, Thermococcus kodakarensis, Schizosaccharomyces pombe, Thermococcus kodakarensis JCM 12380, Schizosaccharomyces pombe ATCC 24843, Schizosaccharomyces pombe 972, Saccharomyces cerevisiae ATCC 204508, Thermococcus kodakarensis ATCC BAA-918 [Kempenaers 2010, Igoillo-Esteve 2013, Swinehart 2013, Oerum 2017, Krishnamohan 2019, Krishnamohan 2017, Howell 2019]
- S-adenosyl-L-methionine + guanine9 in tRNA -> S-adenosyl-L-homocysteine + N1-methylguanine9 in tRNA (TRM10 is required for the catalysis of at least 9 of the 10 m1G modifications observed (tRNA(Trp), tRNA(Pro), tRNA(Val), tRNAi(Met), tRNA(Ile), tRNAICG(Arg), and both tRNAUCU(Arg) species) at position 9 in yeast. It is likely that Trm10p is also responsible for modification of G9 of tRNAAla); Saccharomyces cerevisiae [Jackman 2003]
- S-adenosyl-L-methionine + guanine9 in tRNA -> S-adenosyl-L-homocysteine + N1-methylguanine9 in tRNA (the bifunctional enzyme catalyzes both methylation of guanine9 and methylation of adenine9 in tRNA); Thermococcus kodakarensis [Kempenaers 2010]
- S-adenosyl-L-methionine + guanine9 in tRNAArg -> S-adenosyl-L-homocysteine + N1-methylguanine9 in tRNAArg; Homo sapiens [Howell 2019]
- S-adenosyl-L-methionine + guanine9 in tRNAAsp -> S-adenosyl-L-homocysteine + N1-methylguanine9 in tRNAAsp; Homo sapiens [Howell 2019]
- S-adenosyl-L-methionine + guanine9 in tRNACysGCA -> S-adenosyl-L-homocysteine + N1-methylguanine9 in tRNACysGCA; Saccharomyces cerevisiae [Swinehart 2013]
- S-adenosyl-L-methionine + guanine9 in tRNAGly -> S-adenosyl-L-homocysteine + N1-methylguanine9 in tRNAGly (Trm10 is specific for G9 of tRNAGly); Saccharomyces cerevisiae, Schizosaccharomyces pombe, Schizosaccharomyces pombe 972 [Shao 2014]
- S-adenosyl-L-methionine + guanine9 in tRNAGlyCCC -> S-adenosyl-L-homocysteine + N1-methylguanine9 in tRNAGlyCCC; Saccharomyces cerevisiae [Swinehart 2013]
- S-adenosyl-L-methionine + guanine9 in tRNAGlyGCC -> S-adenosyl-L-homocysteine + N1-methylguanine9 in tRNAGlyGCC; Saccharomyces cerevisiae, Homo sapiens [Swinehart 2013]
- S-adenosyl-L-methionine + guanine9 in tRNALeuCAA -> S-adenosyl-L-homocysteine + N1-methylguanine9 in tRNALeuCAA; Saccharomyces cerevisiae [Swinehart 2013]
- S-adenosyl-L-methionine + guanine9 in tRNALeuGAG -> S-adenosyl-L-homocysteine + N1-methylguanine9 in tRNALeuGAG; Saccharomyces cerevisiae [Swinehart 2013]
- S-adenosyl-L-methionine + guanine9 in tRNALysCUU -> S-adenosyl-L-homocysteine + N1-methylguanine9 in tRNALysCUU; Saccharomyces cerevisiae [Swinehart 2013]
- S-adenosyl-L-methionine + guanine9 in tRNAThrAGU -> S-adenosyl-L-homocysteine + N1-methylguanine9 in tRNAThrAGU; Saccharomyces cerevisiae [Swinehart 2013]
- S-adenosyl-L-methionine + guanine9 in tRNAThrCGU -> S-adenosyl-L-homocysteine + N1-methylguanine9 in tRNAThrCGU; Saccharomyces cerevisiae [Swinehart 2013]
- S-adenosyl-L-methionine + guanine9 in tRNATrp -> S-adenosyl-L-homocysteine + N1-methylguanine9 in tRNATrp; Homo sapiens [Howell 2019]
- S-adenosyl-L-methionine + guanine9 in tRNAValUAC -> S-adenosyl-L-homocysteine + N1-methylguanine9 in tRNAValUAC; Saccharomyces cerevisiae [Swinehart 2013]

Substrates and products:
- no activity of the enzyme with three sptRNAGly mutants at Position 9 (G9A, G9C, and G9U); Saccharomyces cerevisiae, Schizosaccharomyces pombe, Schizosaccharomyces pombe 972 [Shao 2014]
- substrate specificity analysis and comparison of hTRMT10A and hTRMT10B enzymes, overview. hTRMT10A and hTRMT10B catalyze methylation of different tRNA substrates. hTRMT10A displays robust activity on every tested G9-containing tRNA from either humans or Saccharomyces cerevisiae, similar to Saccharomyces cerevisiae ScTrm10. hTRMT10B, and not hTRMT10A, is indeed capable of catalyzing m1A9 methylation on tRNAAsp in vitro, while hTRMT10B has the sole responsibility for generating the m1A9 modification. hTRMT10A displays higher in vitro catalytic rates than hTRMT10B; Homo sapiens [Howell 2019]
- the Trm10 enzyme from Thermococcus kodakarensis is bifunctional and methylates adenine9 (EC 2.1.1.218) and guanine9 (EC 2.1.1.221) residues in tRNA; Thermococcus kodakarensis, Thermococcus kodakarensis JCM 12380, Thermococcus kodakarensis ATCC BAA-918 [Oerum 2017]
- the human Trm10C enzyme is bifunctional and methylates adenine9 (EC 2.1.1.218) and guanine9 (EC 2.1.1.221) residues in tRNA; Homo sapiens [Oerum 2017]
- the human Trmt10A enzyme does not exhibit activity on adenine9 residues in tRNA, no activity of EC 2.1.1.218; Homo sapiens [Oerum 2017]
- the yeast Trm10 enzyme does not exhibit activity on adenine9 residues in tRNA, no activity of EC 2.1.1.218; Saccharomyces cerevisiae, Schizosaccharomyces pombe, Schizosaccharomyces pombe ATCC 24843, Schizosaccharomyces pombe 972, Saccharomyces cerevisiae ATCC 204508 [Oerum 2017]
- usage of [alpha-32P]-labeled tRNA substrates. The enzyme shows activity with both guanine9 and adenine9 containing tRNAs for methylation on N1. Bifunctional enzymes (catalyzing both m1A9 and m1G9) share the same rate-determining step for methylation as the monofunctional enzyme, these enzymes would also exhibit a different pattern of pH dependence for the two methylation reactions because of the difference in N1 pKa between adenine versus guanine; Thermococcus kodakarensis, Thermococcus kodakarensis ATCC BAA-918 [Krishnamohan 2019]
- S-adenosyl-L-methionine + guanine9 in tRNA -> S-adenosyl-L-homocysteine + N1-methylguanine9 in tRNA (formation of N1-methylguanine9 in tRNA(Asp) from Thermococcus kodakaraensis that contains a guanosine at position 9. The enzyme forms approximately the same amount of m1A and m1G when the tRNA of the yeast strain Y16243 is used as substrate. Given that occurrence of A9 and G9 in this tRNA population is almost equal (about 50% each) this result indicates that the enzyme TK0422p does not show any preference for one of these two nucleosides. The ratio m1A/m1G formed from Escherichia coli tRNA is higher than that with tRNA from the yeast Y16243 strain. This is consistent with the fact that there are about two times more tRNAs with A9 than with G9 in Escherichia coli. The enzyme is active in a pH range 5.5-9.75. The intensity of m1A and m1G spots varies greatly as a function of the pH. At pH 5.5, m1A MTase activity of TK0422p is predominant over m1G. At pH 7 or higher, both m1A and m1G are detected, m1G intensity growing with increasing pH); Thermococcus kodakarensis [Kempenaers 2010]
- S-adenosyl-L-methionine + guanine9 in tRNA -> S-adenosyl-L-homocysteine + N1-methylguanine9 in tRNA (the enzyme is specific for guanine9 in tRNA, does not catalyse methylation of adenine9 in tRNA); Saccharomyces cerevisiae [Kempenaers 2010]
- S-adenosyl-L-methionine + guanine9 in tRNAArg -> S-adenosyl-L-homocysteine + N1-methylguanine9 in tRNAArg (tRNA substrate from Thermococcus kodakarensis); Thermococcus kodakarensis, Thermococcus kodakarensis ATCC BAA-918 [Krishnamohan 2019]
- S-adenosyl-L-methionine + guanine9 in tRNAGly -> S-adenosyl-L-homocysteine + N1-methylguanine9 in tRNAGly (tRNA from Saccharomyces cerevisiae); Saccharomyces cerevisiae, Homo sapiens, Saccharomyces cerevisiae ATCC 204508 [Krishnamohan 2017]
- S-adenosyl-L-methionine + guanine9 in tRNAGly -> S-adenosyl-L-homocysteine + N1-methylguanine9 in tRNAGly (tRNA substrate from Saccharomyces cerevisiae); Thermococcus kodakarensis, Thermococcus kodakarensis ATCC BAA-918 [Krishnamohan 2019]
- S-adenosyl-L-methionine + guanine9 in tRNAPhe -> S-adenosyl-L-homocysteine + N1-methylguanine9 in tRNAPhe (tRNA substrate from Saccharomyces cerevisiae); Thermococcus kodakarensis, Thermococcus kodakarensis ATCC BAA-918 [Krishnamohan 2019]
- S-adenosyl-L-methionine + guanine9 in tRNAPhe(G9) -> S-adenosyl-L-homocysteine + N1-methylguanine9 in tRNAPhe(G9) (tRNA from Saccharomyces cerevisiae); Saccharomyces cerevisiae, Homo sapiens, Saccharomyces cerevisiae ATCC 204508 [Krishnamohan 2017]
- S-adenosyl-L-methionine + guanine9 in tRNAValUAC -> S-adenosyl-L-homocysteine + N1-methylguanine9 in tRNAValUAC; Homo sapiens [Swinehart 2013]

Cofactors:
- S-adenosyl-L-methionine; Homo sapiens, Saccharomyces cerevisiae, Thermococcus kodakarensis, Schizosaccharomyces pombe [Igoillo-Esteve 2013, Swinehart 2013, Oerum 2017, Krishnamohan 2019, Krishnamohan 2017, Howell 2019]
- S-adenosyl-L-methionine (binding structure, overview); Saccharomyces cerevisiae, Schizosaccharomyces pombe [Shao 2014]
- SDR5C1 protein (enzyme TrmT10C requires another protein, SDR5C1 (MRPP2), to execute its m1R9 (G9 and A9) MTase and additional RNase P activity); Schizosaccharomyces pombe [Shao 2014]

Metals and ions:
- Trm10 does not depend on a catalytic metal ion; Saccharomyces cerevisiae, Homo sapiens [Krishnamohan 2017]
- no activity is detected in the absence of metal; Thermococcus kodakarensis [Krishnamohan 2019]
- Mg2+ (activates); Saccharomyces cerevisiae, Homo sapiens [Krishnamohan 2017]
- Mg2+ (required); Saccharomyces cerevisiae, Homo sapiens [Swinehart 2013]
- Mg2+ (required, the two tRNAs from Saccharomyces cerevisiae requires a much higher Mg2+ concentration (6-10 mM in the assay) for maximal TkTrm10 activity compared to the two Thermococcus kodakarensis tRNAs, for which maximal activity is observed at about 1 mM Mg2+ or less. Similar trends are exhibited for both m1G9 and m1A9 reactions, indicating that the identity of the target purine does not affect the observed metal dependencies); Thermococcus kodakarensis [Krishnamohan 2019]

KM:
- enzyme kinetic analysis and modeling; Thermococcus kodakarensis [Krishnamohan 2019]
- kinetic analysis of wild-type and mutant Trm10s, overview; Saccharomyces cerevisiae, Homo sapiens [Krishnamohan 2017]
- kinetic mechanism of Trm10, overview; Saccharomyces cerevisiae, Schizosaccharomyces pombe [Shao 2014]
- single-turnover kinetic analysis of the enzyme with representative tRNA substrates, tRNAArg, tRNATrp, and tRNAAsp; Homo sapiens [Howell 2019]
- steady-state kinetics, overview; Saccharomyces cerevisiae, Homo sapiens [Swinehart 2013]
- 0.00016 mM for guanine9 in tRNAGlyGCC (pH 8.0, 30°C, recombinant enzyme); Homo sapiens [Swinehart 2013]
- 0.00023 mM for guanine9 in tRNAValUAC (pH 8.0, 30°C, recombinant enzyme); Homo sapiens [Swinehart 2013]
- 0.00186 mM for guanine9 in tRNAValUAC (pH 8.0, 30°C, recombinant enzyme); Saccharomyces cerevisiae [Swinehart 2013]
- 0.0024 mM for guanine9 in tRNAGlyGCC (pH 8.0, 30°C, recombinant enzyme); Saccharomyces cerevisiae [Swinehart 2013]
- 0.0032 mM for guanine9 in tRNAGly (tRNA from Schizosaccharomyces pombe, recombinant enzyme, pH and temperature not specified in the publication); Schizosaccharomyces pombe [Shao 2014]
- 0.0053 mM for guanine9 in tRNAGly (tRNA from Schizosaccharomyces pombe, recombinant enzyme, pH and temperature not specified in the publication); Saccharomyces cerevisiae [Shao 2014]

kcat:
- 0.0002 s-1 for guanine9 in tRNAArg (pH 8.0, 50°C, recombinant enzyme, tRNA substrate from Thermococcus kodakarensis); Thermococcus kodakarensis [Krishnamohan 2019]
- 0.0023 s-1 for guanine9 in tRNAGlyGCC (pH 8.0, 30°C, recombinant enzyme); Homo sapiens [Swinehart 2013]
- 0.0025 s-1 for guanine9 in tRNAGly (pH 8.0, 40°C, recombinant enzyme, tRNA substrate from Saccharomyces cerevisiae); Thermococcus kodakarensis [Krishnamohan 2019]
- 0.0027 s-1 for guanine9 in tRNAGly (tRNA from Schizosaccharomyces pombe, recombinant enzyme, pH and temperature not specified in the publication); Schizosaccharomyces pombe [Shao 2014]
- 0.0028 s-1 for guanine9 in tRNAGly (tRNA from Schizosaccharomyces pombe, recombinant enzyme, pH and temperature not specified in the publication); Saccharomyces cerevisiae [Shao 2014]
- 0.0052 s-1 for guanine9 in tRNAValUAC (pH 8.0, 30°C, recombinant enzyme); Saccharomyces cerevisiae [Swinehart 2013]
- 0.009 s-1 for guanine9 in tRNAGlyGCC (pH 8.0, 30°C, recombinant enzyme); Saccharomyces cerevisiae [Swinehart 2013]
- 0.012 s-1 for guanine9 in tRNAValUAC (pH 8.0, 30°C, recombinant enzyme); Homo sapiens [Swinehart 2013]
- 0.0232 s-1 for guanine9 in tRNAPhe (pH 8.0, 40°C, recombinant enzyme, tRNA substrate from Saccharomyces cerevisiae); Thermococcus kodakarensis [Krishnamohan 2019]

kcat/KM:
- 0.538 mM-1 s-1 for guanine9 in tRNAGly (tRNA from Schizosaccharomyces pombe, recombinant enzyme, pH and temperature not specified in the publication); Saccharomyces cerevisiae [Shao 2014]
- 1.66 mM-1 s-1 for guanine9 in tRNAGly (tRNA from Schizosaccharomyces pombe, recombinant enzyme, pH and temperature not specified in the publication); Schizosaccharomyces pombe [Shao 2014]
- 2.8 mM-1 s-1 for guanine9 in tRNAValUAC (pH 8.0, 30°C, recombinant enzyme); Saccharomyces cerevisiae [Swinehart 2013]
- 3.75 mM-1 s-1 for guanine9 in tRNAGlyGCC (pH 8.0, 30°C, recombinant enzyme); Saccharomyces cerevisiae [Swinehart 2013]
- 52.17 mM-1 s-1 for guanine9 in tRNAValUAC (pH 8.0, 30°C, recombinant enzyme); Homo sapiens [Swinehart 2013]
- 75 mM-1 s-1 for guanine9 in tRNAGlyGCC (pH 8.0, 30°C, recombinant enzyme); Homo sapiens [Swinehart 2013]

Function:
- enzyme overall structure analysis, active site structure, overview; Saccharomyces cerevisiae, Schizosaccharomyces pombe [Shao 2014]
- residue G202 is important for catalytic activity regardless of the target purine of the tRNA species to be modified; Thermococcus kodakarensis [Krishnamohan 2019]
- tRNA recognition by Trm10 enzymes, overview; Thermococcus kodakarensis, Saccharomyces cerevisiae, Schizosaccharomyces pombe, Homo sapiens [Oerum 2017]
- the proposed aspartate general base D210 is not critical for methylation activity, mechanism of m1G9 methylation by Trm10. The pH-rate analysis suggests that D210 and other conserved carboxylate-containing residues at the active site collaborate to establish an active site environment that promotes a single ionization that is required for catalysis. Active site residues structure-function analysis; Saccharomyces cerevisiae [Krishnamohan 2017]
- the proposed aspartate general base D210 is not critical for methylation activity, mechanism of m1G9 methylation by Trmt10A. The pH-rate analysis suggests that D210 and other conserved carboxylate-containing residues at the active site collaborate to establish an active site environment that promotes a single ionization that is required for catalysis. Active site residues structure-function analysis; Homo sapiens [Krishnamohan 2017]
- evolution (N-1 methylation of the nearly invariant purine residue found at position 9 of tRNA is a nucleotide modification found in multiple tRNA species throughout Eukarya and Archaea); Homo sapiens [Swinehart 2013]
- evolution (N-1 methylation of the nearly invariant purine residue found at position 9 of tRNA is a nucleotide modification found in multiple tRNA species throughout Eukarya and Archaea. The tRNA methyltransferase Trm10 is a highly conserved protein both necessary and sufficient to catalyze all known instances of m1G9 modification in yeast); Saccharomyces cerevisiae [Swinehart 2013]
- evolution (aside from an active site aspartate residue, alignment of the available Trm10 protein structures and their primary sequences show no other obvious amino acid candidates in the active site that could account for the differences between m1G9-specific (Saccharomyces cerevisiae and Schizosaccharomyces pombe), m1A9-specific (Sulfolobus acidocaldarius) and m1A9/m1G9 dual-specific (human Trmt10C and Trm10 from Thermococcus kodakarensis) Trm10 MTases. It is possible that the purine specificity might simply be due to differences in surface charge around the active site and size and/or layout of the purine-binding pocket, which could allow different Trm10 family members to accommodate different purine substrates, rather than to specific residues for catalysis. The active site pocket is more open for the m1G9-specific Trmt10A and m1A9-specific Trm10, compared to the other Trm10 proteins. No obvious similarities are observed within the m1G9-specific group of proteins that are also clearly different from the m1A9-specific Trm10, and altered in the m1G9/m1A9 dual-specific protein); Thermococcus kodakarensis, Saccharomyces cerevisiae, Schizosaccharomyces pombe, Homo sapiens [Oerum 2017]
- evolution (tRNA m1G9 methyltransferase (Trm10) is a member of the SpoU-TrmD (SPOUT) superfamily of methyltransferases, and Trm10 homologs are widely conserved throughout eukarya and archaea. Despite possessing the trefoil knot characteristic of SPOUT enzymes, Trm10 does not share the same quaternary structure or key sequences with other members of the SPOUT family, suggesting a distinct mechanism of catalysis. Sequence comparison of human TRMT10A and yeast Trm10. Trm10 does not depend on a catalytic metal ion, further distinguishing it from the other known SPOUT m1G methyltransferase, TrmD); Saccharomyces cerevisiae [Krishnamohan 2017]
- evolution (tRNA m1G9 methyltransferase (Trm10) is a member of the SpoU-TrmD (SPOUT) superfamily of methyltransferases, and Trm10 homologs are widely conserved throughout eukarya and archaea. Despite possessing the trefoil knot characteristic of SPOUT enzymes, Trm10 does not share the same quaternary structure or key sequences with other members of the SPOUT family, suggesting a distinct mechanism of catalysis. Trm10 does not depend on a catalytic metal ion, further distinguishing it from the other known SPOUT m1G methyltransferase, TrmD); Homo sapiens [Krishnamohan 2017]
- evolution (the enzyme Trm10 belongs to the SPOUT superfamily. Trm10 behaves as a monomer in solution, whereas other members of the SPOUT superfamily all function as homodimers. The MTase domain (the catalytic domain) of the Trm10 family displays a typical SpoU-TrmD (SPOUT) fold. Trm10 from Schizosaccharomyces pombe demonstrates identical tRNA MTase activity as Trm10 from Saccharomyces cerevisiae); Saccharomyces cerevisiae, Schizosaccharomyces pombe [Shao 2014]
- evolution (the enzyme belongs to the tRNA m1R9 methyltransferase (Trm10) family, which is conserved throughout eukarya and archaea. Distinct substrate specificities of the human tRNA methyltransferases TRMT10A and TRMT10B. hTRMT10A and hTRMT10B are not biochemically redundant. hTRMT10A is the de facto methyltransferase responsible for all m1G9 formation on cytosolic tRNA, and hTRMT10B has a much more limited and specific role in tRNA processing in humans); Homo sapiens [Howell 2019]
- malfunction (TRMT10A silencing induces human beta-cell apoptosis.. TRMT10A deficiency negatively affects beta-cell mass and the pool of neurons in the developing brain. A nonsense mutation R127stop in the enzyme is involved in the syndrome of young onset diabetes, short stature and microcephaly (small brain size) with intellectual disability in a large consanguineous family, TRMT10A mRNA and protein are absent in cells from affected siblings, phenotype, overview. Patients are homozygous for a nonsense mutation in TRMT10A and lose TRMT10A expression); Homo sapiens [Igoillo-Esteve 2013]
- malfunction (guanine9 methylation activity is not detectable in trm10-DELTA/trm10-DELTA strain); Saccharomyces cerevisiae [Jackman 2003]
- malfunction (several disease states correlate with deficiency in the human homologue TRMT10A, mostly characterized by neurological and glucose metabolic defects, despite the presence of another cytoplasmic enzyme, TRMT10B); Homo sapiens [Howell 2019]
- metabolism (the methylation on the N1 atom of adenosine to form 1-methyladenosine (m1A) has been identified at nucleotide position 9, 14, 22, 57, and 58 in different tRNAs. In some cases, these modifications have been shown to increase tRNA structural stability and induce correct tRNA folding. The m1A9 MTases belong to the Trm10 subfamily of the SPOUT superfamily. In addition to the m1A9 modification, the Trm10 subfamily of MTases methylates guanosine in some organisms); Thermococcus kodakarensis, Saccharomyces cerevisiae, Schizosaccharomyces pombe, Homo sapiens [Oerum 2017]
- physiological function (robust activity for hTRMT10A as a tRNAAsp-specific m1A9 methyltransferase, it is the relevant enzyme responsible for the m1A9 modification in humans. Inability of hTRMT10A to catalyze any detectable m1A9 modification); Homo sapiens [Howell 2019]

Localisation:
- cytoplasm; Homo sapiens [Howell 2019]
- nucleus (TRMT10A has predominant nuclear localization. TRMT10A localizes to the nucleolus of beta- and non-beta-cells, where tRNA modifications occur); Homo sapiens [Igoillo-Esteve 2013]

Source tissue:
- TRMT10A is ubiquitously expressed but enriched in brain and pancreatic islets; Homo sapiens [Igoillo-Esteve 2013]
- adipose tissue; Homo sapiens [Igoillo-Esteve 2013]
- brain (TRMT10A is expressed in human embryonic and fetal brain, TRMT10A expression profile in fetal telencephalon, overview); Homo sapiens [Igoillo-Esteve 2013]
- kidney; Homo sapiens [Igoillo-Esteve 2013]
- liver; Homo sapiens [Igoillo-Esteve 2013]
- lung; Homo sapiens [Igoillo-Esteve 2013]
- pancreatic islet; Homo sapiens [Igoillo-Esteve 2013]
- spleen; Homo sapiens [Igoillo-Esteve 2013]

Variants:
- 5-fluorouracil (5FU) hypersensitive phenotype of trm10 deletion in Saccharomyces cerevisiae. Growth of the trm10DELTA strain is inhibited compared to a TRM10 wild-type strain in media containing 0.001 mg/ml 5FU. This growth defect is due to the loss of TRM10, since expression of a wild-type copy of either ScTrm10 or hTRMT10A complements this phenotype at either 30 °C or 37°C, while expression of the empty vector does not restore wild-type growth to the trm10DELTA strain. Cells expressing the hTRMT10A D210N variant are similarly resistant to the effects of 5FU as either wild-type enzyme, consistent with the in vitro biochemical results; Homo sapiens [Krishnamohan 2017]
- D104A (site-directed mutagenesis, the mutant shows highly reduced activity compared to wild-type); Thermococcus kodakarensis [Krishnamohan 2019]
- D104A/E115Q/D245A (site-directed mutagenesis, almost inactive mutant); Thermococcus kodakarensis [Krishnamohan 2019]
- D104N (site-directed mutagenesis, the mutant shows slightly increased activity compared to wild-type); Thermococcus kodakarensis [Krishnamohan 2019]
- D104N/D206N/D245N (site-directed mutagenesis, the mutant shows highly reduced activity compared to wild-type); Thermococcus kodakarensis [Krishnamohan 2019]
- D104N/D206N/D245N/E115Q (site-directed mutagenesis, the mutant shows highly reduced activity compared to wild-type); Thermococcus kodakarensis [Krishnamohan 2019]
- D206A (site-directed mutagenesis, the enzyme activity is modestly reduced compared to wild-type); Thermococcus kodakarensis [Krishnamohan 2019]
- D206A/D245A (site-directed mutagenesis, the enzyme activity is abolished in the double mutant); Thermococcus kodakarensis [Krishnamohan 2019]
- D206N (site-directed mutagenesis, the mutant shows moderately reduced activity compared to wild-type); Thermococcus kodakarensis [Krishnamohan 2019]
- D207N (site-directed mutagenesis, inactive mutant); Schizosaccharomyces pombe [Shao 2014]
- D210A (site-directed mutagenesis, the mutant does not abolish the mutant enzyme's activity, but modestly decreases it); Saccharomyces cerevisiae [Krishnamohan 2017]
- D210K (site-directed mutagenesis, the mutant does not abolish the mutant enzyme's activity, but modestly decreases it); Saccharomyces cerevisiae [Krishnamohan 2017]
- D210N (site-directed mutagenesis, inactive mutant); Saccharomyces cerevisiae [Shao 2014]
- D210N (site-directed mutagenesis, the mutant does not abolish the mutant enzyme's activity, but modestly decreases it); Saccharomyces cerevisiae [Krishnamohan 2017]
- D210N (site-directed mutagenesis, the mutant is resistant to 5-fluorouracil similarly to the wild-type enzyme); Homo sapiens [Krishnamohan 2017]
- D245A (site-directed mutagenesis, the enzyme activity is modestly reduced compared to wild-type); Thermococcus kodakarensis [Krishnamohan 2019]
- D245N (site-directed mutagenesis, the mutation has no significant effect on the A-preference for TktRNAAsp, but exhibits a modest, but shows about 4fold reduced G-preference activity compared to wild-type); Thermococcus kodakarensis [Krishnamohan 2019]
- E115Q (site-directed mutagenesis, the mutant shows moderately reduced activity compared to wild-type); Thermococcus kodakarensis [Krishnamohan 2019]
- G202R (site-directed mutagenesis, the mutant is nearly inactive, nearly complete loss of both m1G9 and m1A9 activity); Thermococcus kodakarensis [Krishnamohan 2019]
- G206R (site-directed mutagenesis, inactive variant of hTRMT10A with abolished methylation activity, likely due to an inability to bind cofactor SAM); Homo sapiens [Krishnamohan 2017]
- G242R (site-directed mutagenesis, the mutant shows unaltered activity); Thermococcus kodakarensis [Krishnamohan 2019]
- K110E/R121E/R127E (site-directed mutagenesis, inactive mutant); Schizosaccharomyces pombe [Shao 2014]
- K153E/R147E (site-directed mutagenesis, inactive mutant); Schizosaccharomyces pombe [Shao 2014]
- K208A (site-directed mutagenesis, mutation of a nucleoside binding pocket residue, the mutant shows 28% reduced activity compared to the wild-type enzyme); Schizosaccharomyces pombe [Shao 2014]
- N209A (site-directed mutagenesis, the mutant shows increased Km for tRNA compared to the wild-type); Schizosaccharomyces pombe [Shao 2014]
- N212A (site-directed mutagenesis, the mutant shows increased Km for tRNA compared to the wild-type); Saccharomyces cerevisiae [Shao 2014]
- Q118A (site-directed mutagenesis, mutation of a nucleoside binding pocket residue, inactive mutant); Schizosaccharomyces pombe [Shao 2014]
- Q122A (site-directed mutagenesis, the mutant shows highly reduced activity compared to wild-type); Thermococcus kodakarensis [Krishnamohan 2019]
- R127stop (naturally occuring nonsene mutation involved in the syndrome of young onset diabetes); Homo sapiens [Igoillo-Esteve 2013]
- T244A (site-directed mutagenesis, mutation of a nucleoside binding pocket residue, the mutant shows 65% reduced activity compared to the wild-type enzyme); Schizosaccharomyces pombe [Shao 2014]
- V206A (site-directed mutagenesis, mutation of a nucleoside binding pocket residue, the mutant shows 81% reduced activity compared to the wild-type enzyme); Schizosaccharomyces pombe [Shao 2014]

Subunits:
- x * 44000, recombinant His6-atgged enzyme, SDS-PAGE; Thermococcus kodakarensis [Krishnamohan 2019]
- monomer (the enzyme adopts a globular alpha/beta structure consisting of six-stranded beta-sheets sandwiched by alpha-helices at both sides, small angle X-ray scattering analysis); Saccharomyces cerevisiae, Schizosaccharomyces pombe [Shao 2014]

pH optimum:
- 8 (assay at); Saccharomyces cerevisiae, Thermococcus kodakarensis, Homo sapiens [Jackman 2003, Kempenaers 2010, Swinehart 2013, Krishnamohan 2019, Krishnamohan 2017]

pH range:
- pH-rate profiles for the two activities catalyzed by the bifunctional methyltransferase TkTrm10, cf. EC 2.1.1.218; Thermococcus kodakarensis [Krishnamohan 2019]
- 5.5-9.75 (the bifunctional enzyme is active in a pH range 5.5-9.75. The intensity of m1A and m1G spots varies greatly as a function of the pH. At pH 5.5, m1A MTase activity of TK0422p is predominant over m1G. At pH 7 or higher, both m1A and m1G are detected, m1G intensity growing with increasing pH); Thermococcus kodakarensis [Kempenaers 2010]

References:
[Jackman 2003] Jackman, J.E.; Montange, R.K.; Malik, H.S.; Phizicky, E.M. Identification of the yeast gene encoding the tRNA m1G methyltransferase responsible for modification at position 9 (2003), RNA, 9, 574-585.
[Kempenaers 2010] Kempenaers, M.; Roovers, M.; Oudjama, Y.; Tkaczuk, K.L.; Bujnicki, J.M.; Droogmans, L. New archaeal methyltransferases forming 1-methyladenosine or 1-methyladenosine and 1-methylguanosine at position 9 of tRNA (2010), Nucleic Acids Res., 38, 6533-6543.
[Shao 2014] Shao, Z.; Yan, W.; Peng, J.; Zuo, X.; Zou, Y.; Li, F.; Gong, D.; Ma, R.; Wu, J.; Shi, Y.; Zhang, Z.; Teng, M.; Li, X.; Gong, Q. Crystal structure of tRNA m1G9 methyltransferase Trm10: insight into the catalytic mechanism and recognition of tRNA substrate (2014), Nucleic Acids Res., 42, 509-525.
[Igoillo-Esteve 2013] Igoillo-Esteve, M.; Genin, A.; Lambert, N.; Desir, J.; Pirson, I.; Abdulkarim, B.; Simonis, N.; Drielsma, A.; Marselli, L.; Marchetti, P.; Vanderhaeghen, P.; Eizirik, D.; Wuyts, W.; Julier, C.; Chakera, A.; Ellard, S.; Hattersley, A.; Abramowicz, M.; Cno tRNA methyltransferase homolog gene TRMT10A mutation in young onset diabetes and primary microcephaly in humans (2013), PLoS Genet., 9, e1003888.
[Swinehart 2013] Swinehart, W.E.; Henderson, J.C.; Jackman, J.E. Unexpected expansion of tRNA substrate recognition by the yeast m1G9 methyltransferase Trm10 (2013), RNA, 19, 1137-1146.
[Oerum 2017] Oerum, S.; Degut, C.; Barraud, P.; Tisne, C. m1A Post-transcriptional modification in tRNAs (2017), Biomolecules, 7, 20 .
[Krishnamohan 2019] Krishnamohan, A.; Dodbele, S.; Jackman, J. Insights into catalytic and tRNA recognition mechanism of the dual-specific tRNA methyltransferase from Thermococcus kodakarensis (2019), Genes (Basel), 10, 100 .
[Krishnamohan 2017] Krishnamohan, A.; Jackman, J.E. Mechanistic features of the atypical tRNA m1G9 SPOUT methyltransferase, Trm10 (2017), Nucleic Acids Res., 45, 9019-9029 .
[Howell 2019] Howell, N.; Jora, M.; Jepson, B.; Limbach, P.; Jackman, J. Distinct substrate specificities of the human tRNA methyltransferases TRMT10A and TRMT10B (2019), RNA, 25, 1366-1376 .